BAG2: innate immunity interactions
Curated in InnateDB. Organism: Homo sapiens.

- MYC physically associates with BAG2 promoter (physical association; BAG2 DNA). chromatin immunoprecipitation assay, epithelial cell, embryonic kidney cell line, PMID 22146591
- SP1 physically associates with BAG2 promoter (physical association; BAG2 DNA). chromatin immunoprecipitation assay, epithelial cell, embryonic kidney cell line, PMID 22146591